Pathway figure: Estrogen and membrane ERAlpha-inhibiting ATR pathway signaling after DNA damage
Paper: Estrogen Inhibits ATR Signaling to Cell Cycle Checkpoints and DNA Repair. Ali Pedram, et al. Mol Biol Cell. 2009 Jul 15;20(14):3374-3389. PMC2710824, F9

Caption: Schematic of estrogen and membrane ERα-inhibiting ATR pathway signaling after DNA damage. E2 acting at membrane-localized ERα rapidly activates PI3K/AKT to phosphorylate and dissociate TopBP1 from ATR in the setting of DNA damage. This leads to inhibition of ATR activity and downstream signaling to the G2/M checkpoint and p53-induced p21 transcription. Signaling through PI3K and AKT also inhibits Chk1 activity by phosphorylating claspin.
